Possible Homo sapiens genes, matched automatically to the figure's text: FAM20C, NFKB1, RELA, RELB, REL, NFKB2, NLRP3, AGER, MOK, HMGB1, TNF, IL13, TNFRSF1A, IL1R1

Caption: Key signaling pathways in asbestos-induced chronic inflammation and mesothelioma pathogenesis as well as related therapeutic approaches. Asbestos fibers cause necrotic mesothelial cell death and the consequent release of HMGB1 into the extracellular space. Extracellular HMGB1 initiates inflammatory response. It induces the accumulation of immune cells, as well as activates the NLRP3 inflammasome and NF-κB pathway, which causes secretion of many pro-inflammatory cytokines, including TNF-α and IL-1β. These factors bind to their respective receptors on neighboring mesothelial cells and promote the survival and transformation of mesothelial cells. Moreover, HMGB1 also induces autophagy in mesothelial cells following asbestos exposure that further promotes the cell survival and malignant transformation. The accumulation of survived mesothelial cells carrying DNA defects induced by asbestos and asbestos-generated ROS and RNS eventually leads to mesothelioma development. Many potential targets have been identified to interfere with the above carcinogenic process. For example, HMGB1 antagonist BoxA, anti-HMGB1 and anti-RAGE monoclonal antibodies can efficiently inhibit HMGB1 activities; Ethyl pyruvate reduces HMGB1 translocation and release by down-regulating the HMGB1-RAGE axis; IL-1 receptor antagonist Anakinra prevents the activity of IL-1β; and anti-inflammatory drug aspirin was also found to have anti-HMGB1 function. Created with Biorender.com.
Paper: Asbestos-induced chronic inflammation in malignant pleural mesothelioma and related therapeutic approaches—a narrative review. Alicia A. Zolondick, et al. Precis Cancer Med. ;4:27. PMC8797751, F1
Pathway figure: Asbestos-induced chronic inflammation in malignant pleural mesothelioma and related therapeutic approaches—a narrative review
